# UBASH3B
Organism: Homo sapiens
Protein name: Ubiquitin-associated and SH3 domain-containing protein B

Receptors in cell-cell communication lists:
- ESR1 (Estrogen receptor): listed by OmniPath ligrecextra
- NR1I2 (Nuclear receptor subfamily 1 group I member 2): listed by OmniPath ligrecextra
- PPARA (Peroxisome proliferator-activated receptor alpha): listed by OmniPath ligrecextra; PMID 18079279